Reaction: N-terminal L-alpha-amino-acid residue + N(alpha)-formyl-L-methionine = a protein with an N-terminal N-formylmethionine + H2O
Mass and charge balanced.

The same reaction in each source database:
- MetaCyc: a protein with an N-terminal N-formylmethionine + H2O => N-formyl-L-methionine + a peptide

Names: N-formylmethionyl-peptidase
EC numbers: 3.4.19.7 (N-formylmethionyl-peptidase)
Source identifiers: MetaCyc 3.4.19.7-RXN
MetaNetX MNXR115467
